Regulator: CPSF complex
Type: complex
Organism: Homo sapiens
Identifier: SIGNOR-C53
Members: CPSF4, CPSF1, FIP1L1, CPSF2, CPSF3

Targets:
1. CPSF complex (complex) up-regulates the activity of PAPOLA by relocalization. PMID 14749727
2. CPSF complex (complex) up-regulates the activity of PAPOLB by relocalization. PMID 14749727